MNXR117867: reaction in the MetaNetX namespace

Reaction: a reduced flavin (MNXM728238) + L-hexahomomethionine (MNXM730716) + O2 (MNXM735438) = an oxidized flavin (MNXM729100) + N-hydroxy-L-hexahomomethionine (MNXM736765) + H2O (WATER)
Not balanced or not checked.
Compounds:
- a reduced flavin (MNXM728238; chebi:62787), C12H11N4O2*, charge 0, SMILES [*]N1C2=CC(C)=C(C)C=C2NC2=C1NC(=O)NC2=O
- L-hexahomomethionine (MNXM730716; chebi:134636), C11H23NO2S, charge 0, SMILES CSCCCCCCCC[C@H]([NH3+])C(=O)[O-]
- O2 (MNXM735438; chebi:15379), O2, charge 0, SMILES O=O
- an oxidized flavin (MNXM729100; chebi:60531), C12H8N4O2*, charge -1, SMILES [*]N1C2=CC(C)=C(C)C=C2N=C2C(=O)[N-]C(=O)N=C21
- N-hydroxy-L-hexahomomethionine (MNXM736765; chebi:134672), C11H22NO3S, charge -1, SMILES CSCCCCCCCC[C@H](NO)C(=O)[O-]
- H2O (WATER; mnx:WATER), H2O, charge 0, SMILES [H]O[H]

The same reaction in each source database:
- MetaCyc RXN-13027: L-hexahomomethionine + dioxygen + a reduced [NADPH-hemoprotein reductase] => N-hydroxyhexahomomethioniate + H2O + an oxidized [NADPH-hemoprotein reductase] + H+
